Reaction: (9Z,12Z,15Z)-octadeca-9,12,15-trien-6-ynoic acid + Acceptor + 2 H2O = a reduced two electron carrier + (6Z,9Z,12Z,15Z)-octadecatetraenoate + O2
Not balanced or not checked.

The same reaction in each source database:
- ModelSEED: O2 + Stearidonic acid + Donor-H2 = 2 H2O + Acceptor + 9,12,15-(Z,Z,Z)-octadecatrien-6-ynoate

Names: RXN-11682.c

Source identifiers: ModelSEED rxn22049
MetaNetX MNXR176135
